FAR1 (Homo sapiens): relations recorded in Comparative Toxicogenomics Database
This database curates links between chemicals and genes. Its gene-to-gene pairs are inferred by rule, often only because both genes are linked to the same chemical, so the cited papers may not show a direct effect.

FAR1 has its expression controlled by FGF2 [PMID 37664457].
FAR1 has its state changed by AQP7 [PMID 11972053, 32406909]; AQP9 [PMID 11972053, 19341753, 32406909]; AS3MT [PMID 28537708, 32406909]; CTSL [PMID 23968587, 32406909]; GSTO1 [PMID 16930657, 32406909]; PNP [PMID 12928150, 19248796, 32406909]; SLCO1B1 [PMID 16479312, 32406909].
FAR1 is affected by Copper [PMID 20971185]; N(alpha)-methyl-L-tryptophan [PMID 31054353]; O-methyleugenol [PMID 32234424]; Resveratrol [PMID 23557933]; aristolochic acid A [PMID 33212167]; arsenite(3-) [PMID 32406909]; benzo[a]pyrene [PMID 20064835, 27901495, 32234424]; benzo[a]pyrene diol epoxide I [PMID 19150397]; bisphenol A [PMID 31601247]; cannabidiol [PMID 34122009]; cyclosporin A [PMID 27989131]; doxorubicin [PMID 29803840]; formaldehyde [PMID 23649840]; ivermectin [PMID 32959892]; leflunomide [PMID 28988120]; methotrexate [PMID 17400583]; methyl methanesulfonate [PMID 23649840]; methylmercury chloride [PMID 28001369]; methylparaben [PMID 31745603]; potassium dichromate [PMID 23718831]; ribonucleotide; valproic acid [PMID 19101580, 27188386, 29154799].
FAR1 is in a complex with G3BP1.